Reaction: D-glucuronate (MNXM1105765) + N-acetyl-D-glucosamine (MNXM1105935) = beta-D-4-deoxy-Delta(4)-GlcpA-(1->3)-beta-D-GlcpNAc (MNXM1106091) + 2 H2O (WATER)
Mass and charge balanced.
Compounds:
- D-glucuronate (MNXM1105765; chebi:58720), C6H9O7, charge -1, SMILES O=C([O-])[C@H]1OC(O)[C@H](O)[C@@H](O)[C@@H]1O
- N-acetyl-D-glucosamine (MNXM1105935; chebi:506227), C8H15NO6, charge 0, SMILES CC(=O)N[C@H]1C(O)O[C@H](CO)[C@@H](O)[C@@H]1O
- beta-D-4-deoxy-Delta(4)-GlcpA-(1->3)-beta-D-GlcpNAc (MNXM1106091; chebi:63280), C14H20NO11, charge -1, SMILES CC(=O)N[C@@H]1[C@@H](O[C@@H]2OC(C(=O)[O-])=C[C@H](O)[C@H]2O)[C@H](O)[C@@H](CO)O[C@H]1O
- H2O (WATER; mnx:WATER), H2O, charge 0, SMILES [H]O[H]

The same reaction in each source database:
- BiGG: N-Acetyl-D-glucosamine + D-Glucuronate = 2 H2O H2O + Hyaluronan biosynthesis, precursor 1
- VMH: 2 Water + hyaluronan biosynthesis, precursor 1 => D-glucuronate + N-acetyl-D-glucosamine
- VMH: 2 Water + hyaluronan biosynthesis, precursor 1 => N-acetyl-D-glucosamine + D-glucuronate

Names: Beta-glucuronidase, lysosomal

Source identifiers: BiGG GLCAASE9ly, VMH GLCAASE9e, VMH GLCAASE9epp, VMH GLCAASE9ly
MetaNetX MNXR100163
